MNXR166380: calcium-regulated photoprotein

Reaction: apo-[aequorin] (MNXM1090968) + 3 Ca(2+) (MNXM128) + coelenterazine (MNXM4070) + O2 (MNXM735438) = excited state-[aequorin] (MNXM1090971) + CO2 (MNXM13)
Not balanced or not checked.
EC numbers: 1.13.12.24 (calcium-regulated photoprotein)

The same reaction in each source database:
- Rhea 24960: apo-[aequorin] + coelenterazine + 3 Ca(2+) + O2 = excited state-[aequorin] + CO2
